MNXR112731: reaction in the MetaNetX namespace

Reaction: GDP (MNXM1103287) + G10737 (MNXM9253) = GDP-D-mannose (MNXM731352) + G13027 (MNXM7893)
Not balanced or not checked.
Compounds:
- GDP (MNXM1103287; keggG:G10620)
- G10737 (MNXM9253; keggG:G10737)
- GDP-D-mannose (MNXM731352; keggG:G10614)
- G13027 (MNXM7893; keggG:G13027)
EC numbers: 2.4.1.-

The same reaction in each source database:
- KEGG R09300: GDP-D-mannose + G13027 <=> GDP + G10737
